Alexidine (USAN/INN)
KEGG drug D02804

## Properties
  Formula: C26H56N10
  Exact mass: 508.4689
  Mol weight: 508.79

## Efficacy
  Antibacterial, Antiseptic

## Comment
  Bisbiguanide

## Cross-references
  CAS: 22573-93-9
  PubChem: 17396962
  LigandBox: D02804
  NIKKAJI: J11.492H
